ametryne
Rattus norvegicus, Comparative Toxicogenomics Database, MeSH C100057

Ametryne results in increased expression of mRNA:
- Cdh2, Gstm1, Sod2 (PMID 26310382)

Ametryne results in decreased expression of mRNA:
- Cdh1, Gja1 (PMID 26310382)

Effects on cell and tissue processes:
- ametryne results in increased positive regulation of epithelial to mesenchymal transition, in Liver (PMID 26310382)
- ametryne results in increased positive regulation of hepatic stellate cell activation, in Liver (PMID 26310382)
- [[Ampicillin co-treated with Neomycin co-treated with Gentamicins co-treated with Metronidazole co-treated with Vancomycin] results in increased positive regulation of intestinal absorption] which results in increased uptake of ametryne, in Intestines (PMID 30545405)
- [Ampicillin results in increased positive regulation of intestinal absorption] which results in increased uptake of ametryne, in Intestines (PMID 30545405)
- ametryne results in decreased positive regulation of superoxide dismutase activity, in Liver (PMID 26310382)
- [[Ketoconazole co-treated with Cimetidine co-treated with Propafenone co-treated with Fluoxetine] results in decreased xenobiotic metabolic process] which results in decreased metabolism of ametryne, in Microsomes, Liver (PMID 30545405)
